Organism: Blochmanniella floridana

Sub-pathway: 1-deoxy-D-xylulose 5-phosphate from D-glyceraldehyde 3-phosphate and pyruvate
Step 1 of 1: 1-deoxy-D-xylulose-5-phosphate synthase, gene dxs (Bfl238), UniProt Q7VRH9, EC 2.2.1.7
  D-glyceraldehyde 3-phosphate + pyruvate + H(+) = 1-deoxy-D-xylulose 5-phosphate + CO2 [RHEA:12605]
  Cofactors: Mg(2+), thiamine diphosphate
  Evidence for the pathway: by sequence model

Pathway: 1-deoxy-D-xylulose 5-phosphate biosynthesis (metabolic intermediate biosynthesis) in Blochmanniella floridana.
